Organism: Homo sapiens
Source: UbiBrowser, known E3 ligase substrates

Substrates (4):
- ANLN (anillin, actin binding protein): PMID 22199232
- CCNB1 (cyclin B1): PMID 22199232
- GMNN (geminin DNA replication inhibitor): PMID 22199232
- PTTG1 (PTTG1 regulator of sister chromatid separation, securin): PMID 22199232

E3 family: Other
E3 ubiquitin ligase: ANAPC11 (anaphase promoting complex subunit 11)
